Mitotane Predicted Metabolism Pathway new (PW176096)

Organism: Homo sapiens
Category: Metabolic

Summary:
Metabolites of Mitotane are predicted with biotransformer.

Proteins:
Cytochrome P450 3A4 (CYP3A4, P08684)

Compounds and other labels in the diagram:
Liver; Mitotane

References:
PMID 35536252